Regulation of heart morphogenesis enabled by corin and ttll10 Drer
Organism: Danio rerio
Type: Gene Ontology causal activity model
Gene products: corin, ttll10

Activities:
1. activity of corin [mutant phenotype: PMID 40992551]
   is causally upstream of or within regulation of heart morphogenesis [mutant phenotype: PMID 40992551]
2. activity of ttll10 [mutant phenotype: PMID 40992551]
   is causally upstream of or within regulation of heart morphogenesis [mutant phenotype: PMID 40992551]